EC 2.3.1.B46: 1-acylglycerophosphatidylinositol O-acyltransferase (BRENDA)
Reaction: a 1-acyl-sn-glycero-3-phospho-(1D-myo-inositol) + an acyl-CoA = a 1,2-diacyl-sn-glycero-3-phospho-(1D-myo-inositol) + CoA
Class: Transferases > Acyltransferases > Transferring groups other than aminoacyl groups
Synonyms: BB1, LPIAT, LPIAT1, LPLAT 7, lysophosphatidylinositol-acyltransferase-1, lysophospholipid acyltransferase 7, LysoPI acyltransferase, mboa-7, MBOAT7

Protein in Caenorhabditis elegans: mboa-7 (Q19468) [Lee 2008]
Natural substrates and products in Caenorhabditis elegans: arachidonoyl-CoA + 1-acyl-lysophosphatidylinositol -> CoA + 1-acyl-2-arachidonoyl-lysophosphatidylinositol [Lee 2008]; eicosapentaenoyl-CoA + 1-acyl-lysophosphatidylinositol -> CoA + 1-acyl-2-eicosapentaenoyl-lysophosphatidylinositol [Lee 2008]; LPLAT 7 prefers 20:4-CoA and 20:5-CoA as donors. Analysis of in vivo incorporation of exogenous fatty acids into Caenorhabditis elegans [Lee 2008]
Substrates and products in Caenorhabditis elegans: LPLAT 7 prefers 20:4-CoA and 20:5-CoA as donors [Lee 2008]
Function in Caenorhabditis elegans: evolution (the enzyme belongs to the MBOAT family) [Lee 2008]; malfunction (incorporation of exogenous PUFA into PI of the living worms and LPIAT activity in the microsomes are greatly reduced in mboa-7 mutants. Furthermore, the membrane fractions of transgenic worms expressing recombinant MBOA-7 and its human homologue exhibit remarkably increased LPIAT activity. Gene mboa-7 mutants have significantly lower eicosapentaenoic acid (EPA) levels in phosphatidylinositol (PI), and they exhibit larval arrest and egg-laying defects. Fatty acid composition of wild-type and mboa-7 mutants, overview) [Lee 2008]; physiological function (the enzyme is required for selective incorporation of polyunsaturated fatty acids (PUFAs) into phosphatidylinositol. Phosphatidylinositol (PI) is a component of membrane phospholipids, and it functions both as a signaling molecule and as a compartment-specific localization signal in the form of polyphosphoinositides. Arachidonic acid (AA) is the predominant fatty acid in the sn-2 position of PI in mammals. LysoPI acyltransferase (LPIAT) is thought to catalyze formation of AA-containing PI. In Caenorhabditis elegans, eicosapentaenoic acid (EPA) instead of AA is the predominant fatty acid in PI) [Lee 2008]
Localisation in Caenorhabditis elegans: membrane (membrane-bound) [Lee 2008]
Source tissue in Caenorhabditis elegans: Escherichia coli OP50, a bacterium that does not synthesize or require polyunsaturated fatty acids, is used as the sole food source [Lee 2008]
Variants in Caenorhabditis elegans: construction of mboa-7 mutants, the following mutations are used: fat-1(wa9), fat-3(wa22), fat-4(wa14), eri-1(mg366), and mboa-7(gk399). mboa-7(gk399) mutation is backcrossed at five times, phenotype, detailed overview. fat-4 fat-1 mutants, which do not produce AA(20:4n-6) and n-3 PUFAs such as EPA(20:5n-3), are viable and fertile, but they exhibited slow growth at 15°C. Dietary supplementation with arachidonic acid (AA) or eicosapentaenoic acid (EPA) leads to incorporation of these PUFAs into the phospholipid fractions of fat-4 fat-1 mutants, and it rescues the growth defects of this strain. Fatty acid composition of wild-type and mboa-7 mutants, overview [Lee 2008]
pH optimum in Caenorhabditis elegans: 7 (assay at) [Lee 2008]
Temperature optimum in Caenorhabditis elegans: 20 °C (assay at) [Lee 2008]
Cloning in Caenorhabditis elegans: gene mboa-7, DNA and amino acid sequence determination and analysis, sequence comparisons [Lee 2008]
Names used in Caenorhabditis elegans: LPIAT [Lee 2008]; LPIAT1 [Lee 2008]; LPLAT 7 [Lee 2008]; lysophosphatidylinositol-acyltransferase-1 [Lee 2008]; lysophospholipid acyltransferase 7 [Lee 2008]; LysoPI acyltransferase [Lee 2008]; mboa-7 [Lee 2008]; MBOAT7 [Lee 2008]

Protein in Homo sapiens: MBOAT7 (Q96N66) [Lee 2008]
Natural substrates and products in Homo sapiens: arachidonoyl-CoA + 1-acyl-lysophosphatidylinositol -> CoA + 1-acyl-2-arachidonoyl-lysophosphatidylinositol [Lee 2008]; eicosapentaenoyl-CoA + 1-acyl-lysophosphatidylinositol -> CoA + 1-acyl-2-eicosapentaenoyl-lysophosphatidylinositol [Lee 2008]; LPLAT 7 prefers 20:4-CoA and 20:5-CoA as donors. Analysis of in vivo incorporation of exogenous fatty acids into HeLa cells [Lee 2008]
Substrates and products in Homo sapiens: LPLAT 7 prefers 20:4-CoA and 20:5-CoA as donors [Lee 2008]
Function in Homo sapiens: evolution (the enzyme belongs to the MBOAT family) [Lee 2008]; physiological function (the enzyme is required for selective incorporation of polyunsaturated fatty acids (PUFAs) into phosphatidylinositol. Phosphatidylinositol (PI) is a component of membrane phospholipids, and it functions both as a signaling molecule and as a compartment-specific localization signal in the form of polyphosphoinositides. Arachidonic acid (AA) is the predominant fatty acid in the sn-2 position of PI in mammals. LysoPI acyltransferase (LPIAT) is thought to catalyze formation of AA-containing PI) [Lee 2008]
Localisation in Homo sapiens: membrane (membrane-bound) [Lee 2008]
Source tissue in Homo sapiens: HeLa cell [Lee 2008]
Variants in Homo sapiens: in cells transfected with hmboa-7 siRNA duplex, h-mboa-7 mRNA levels are reduced to about 30% of the level in control siRNA-transfected cells at 72 h after the transfection. Incorporation of [14C]AA into cellular PI is specifically reduced from 13.1% of the total radioactivity in control cells to 6.7% in the siRNA-transfected cells. Incorporation of [14C]EPA into PI is also reduced similar to that of [14C]AA in siRNA-transfected cells [Lee 2008]
pH optimum in Homo sapiens: 7 (assay at) [Lee 2008]
Temperature optimum in Homo sapiens: 20 °C (assay at) [Lee 2008]
Cloning in Homo sapiens: gene MBOAT7, cloning from HeLa cells, DNA and amino acid sequence determination and analysis, sequence comparisons, quantitative real-time reverse transcription PCR enzyme expression analysis [Lee 2008]
Names used in Homo sapiens: BB1 [Lee 2008]; LPIAT [Lee 2008]; LPIAT1 [Lee 2008]; LPLAT 7 [Lee 2008]; lysophosphatidylinositol-acyltransferase-1 [Lee 2008]; lysophospholipid acyltransferase 7 [Lee 2008]; LysoPI acyltransferase [Lee 2008]; mboa-7 [Lee 2008]; MBOAT7 [Lee 2008]

Protein in Mus musculus: Mboat7 (Q8CHK3) [Lee 2008]
Natural substrates and products in Mus musculus: arachidonoyl-CoA + 1-acyl-lysophosphatidylinositol -> CoA + 1-acyl-2-arachidonoyl-lysophosphatidylinositol [Lee 2008]; eicosapentaenoyl-CoA + 1-acyl-lysophosphatidylinositol -> CoA + 1-acyl-2-eicosapentaenoyl-lysophosphatidylinositol [Lee 2008]; LPLAT 7 prefers 20:4-CoA and 20:5-CoA as donors [Lee 2008]
Function in Mus musculus: evolution (the enzyme belongs to the MBOAT family) [Lee 2008]; physiological function (the enzyme is required for selective incorporation of polyunsaturated fatty acids (PUFAs) into phosphatidylinositol. Phosphatidylinositol (PI) is a component of membrane phospholipids, and it functions both as a signaling molecule and as a compartment-specific localization signal in the form of polyphosphoinositides. Arachidonic acid (AA) is the predominant fatty acid in the sn-2 position of PI in mammals. LysoPI acyltransferase (LPIAT) is thought to catalyze formation of AA-containing PI) [Lee 2008]
Localisation in Mus musculus: membrane (membrane-bound) [Lee 2008]
Source tissue in Mus musculus: breast cancer cell [Lee 2008]; liver [Lee 2008]; the enzyme is reported to be upregulated in metastatic breast and bladder carcinomas [Lee 2008]; urinary bladder cancer cell [Lee 2008]
pH optimum in Mus musculus: 7 (assay at) [Lee 2008]
Temperature optimum in Mus musculus: 20 °C (assay at) [Lee 2008]
Cloning in Mus musculus: gene Mboat7, cloning from a liver DNA library, DNA and amino acid sequence determination and analysis, sequence comparisons [Lee 2008]
Names used in Mus musculus: LPIAT [Lee 2008]; LPIAT1 [Lee 2008]; LPLAT 7 [Lee 2008]; lysophosphatidylinositol-acyltransferase-1 [Lee 2008]; lysophospholipid acyltransferase 7 [Lee 2008]; LysoPI acyltransferase [Lee 2008]; mboa-7 [Lee 2008]; MBOAT7 [Lee 2008]

Protein in Caenorhabditis elegans Bristol N2: mboa-7 (Q19468) [Lee 2008]
Natural substrates and products in Caenorhabditis elegans Bristol N2: arachidonoyl-CoA + 1-acyl-lysophosphatidylinositol -> CoA + 1-acyl-2-arachidonoyl-lysophosphatidylinositol [Lee 2008]; eicosapentaenoyl-CoA + 1-acyl-lysophosphatidylinositol -> CoA + 1-acyl-2-eicosapentaenoyl-lysophosphatidylinositol [Lee 2008]; LPLAT 7 prefers 20:4-CoA and 20:5-CoA as donors. Analysis of in vivo incorporation of exogenous fatty acids into Caenorhabditis elegans [Lee 2008]
Substrates and products in Caenorhabditis elegans Bristol N2: LPLAT 7 prefers 20:4-CoA and 20:5-CoA as donors [Lee 2008]

References:
[Lee 2008] Lee, H.-C.; Inoue, T.; Imae, R.; Kono, N.; Shirae, S.; Matsuda, S.; Gengyo-Ando, K.; Mitani, S.; Arai, H. Caenorhabditis elegans mboa-7, a member of the MBOAT family, is required for selective incorporation of polyunsaturated fatty acids into phosphatidylinositol (2008), Mol. Biol. Cell, 19, 1174-1184 .